Ccin (MGI:MGI:3045316)
GO-CAM causal activity model. Organism: Mus musculus.

Other statements:
- Ccin (located in cytoskeleton) [sequence orthology: GO_REF:0000008]